Pathway: D-tagatose 6-phosphate degradation
Organism: Streptococcus pyogenes serotype M3 (strain ATCC BAA-595 / MGAS315)

Class: Carbohydrate metabolism

Sub-pathway: D-glyceraldehyde 3-phosphate and glycerone phosphate from D-tagatose 6-phosphate
Step 1 of 2: Tagatose-6-phosphate kinase, gene lacC (SpyM3_1657), UniProt P0DC12, EC 2.7.1.144
  D-tagatofuranose 6-phosphate + ATP = D-tagatofuranose 1,6-bisphosphate + ADP + H(+) [RHEA:12420]
  Evidence for the pathway: by sequence model
Step 2 of 2: Tagatose 1,6-diphosphate aldolase 1, gene lacD1 (SpyM3_1482), UniProt P0DC14, EC 4.1.2.40
  D-tagatofuranose 1,6-bisphosphate = D-glyceraldehyde 3-phosphate + dihydroxyacetone phosphate [RHEA:22948]
Step 2 of 2: Tagatose 1,6-diphosphate aldolase 2, gene lacD2 (SpyM3_1656), UniProt P0DC16, EC 4.1.2.40
  D-tagatofuranose 1,6-bisphosphate = D-glyceraldehyde 3-phosphate + dihydroxyacetone phosphate [RHEA:22948]
